MNXR197852: Ketohexokinase

Reaction: D-tagatofuranose 6-phosphate + H(+) + ADP = keto-D-tagatose + ATP
Mass and charge balanced.
Compounds:
- D-tagatofuranose 6-phosphate (MNXM1107945; chebi:58695), C6H11O9P, charge -2, SMILES O=P([O-])([O-])OC[C@H]1OC(O)(CO)[C@@H](O)[C@H]1O
- H(+) (MNXM1; mnx:PROTON), H, charge 1, SMILES [H+]
- ADP (MNXM40333; chebi:456216), C10H12N5O10P2, charge -3, SMILES NC1=NC=NC2=C1N=CN2[C@@H]1O[C@H](COP(=O)([O-])OP(=O)([O-])[O-])[C@@H](O)[C@H]1O
- keto-D-tagatose (MNXM1364100; chebi:47693), C6H12O6, charge 0, SMILES O=C(CO)[C@@H](O)[C@@H](O)[C@H](O)CO
- ATP (MNXM3; chebi:30616), C10H12N5O13P3, charge -4, SMILES NC1=NC=NC2=C1N=CN2[C@@H]1O[C@H](COP(=O)([O-])OP(=O)([O-])OP(=O)([O-])[O-])[C@@H](O)[C@H]1O

The same reaction in each source database:
- BiGG HMR_8761 (Ketohexokinase): ADP C10H12N5O10P2 + H+ + D-tagatofuranose 6-phosphate(2-) = ATP C10H12N5O13P3 + D-Tagatose
- VMH HMR_8761: ATP + D-tagatose => h + ADP + D-tagatofuranose 6-phosphate(2-)
